Relations of Homo sapiens MTUS1 in Comparative Toxicogenomics Database, through Pathway Commons
Pathway Commons computed the links between genes from records about chemicals. Many just mean that two genes share a chemical or a treatment in the cited papers.

MTUS1 has its expression controlled by NOG [PMID 27188386].
MTUS1 is affected by 17beta-estradiol [PMID 20106945]; 2,3,7,8-tetrachlorodibenzodioxine [PMID 19490992, 21215274, 21296121, 29704546]; 2-methylcholine [PMID 21179406]; 4,4'-sulfonyldiphenol [PMID 31601247]; Arsenic [PMID 32525701]; CGP 52608 [PMID 28238834]; Enterolactone [PMID 19167446]; FR900359 [PMID 37730182]; N(alpha)-methyl-L-tryptophan [PMID 31054353]; Resveratrol [PMID 26667767]; S-(1,2-dichlorovinyl)-L-cysteine [PMID 33725128, 35811015]; Zinc deficiency [PMID 18356318, 18593933]; acrolein [PMID 32699268]; aflatoxin B1 [PMID 20106945, 27153756, 30157460]; all-trans-retinoic acid [PMID 33167477]; alpha-pinene [PMID 32699268]; benzo[a]pyrene [PMID 20106945, 20504355, 27901495, 32234424]; benzo[a]pyrene diol epoxide I [PMID 19150397, 20018196]; bis(2-ethylhexyl) phthalate [PMID 31163220]; bisphenol A [PMID 31601247]; butanal [PMID 26079696]; caffeine [PMID 35688186]; calcitriol [PMID 16002434]; cisplatin [PMID 22025929, 27392435]; cobalt dichloride [PMID 19320972, 19376846].
MTUS1 is affected by copper(II) sulfate [PMID 19549813]; coumestrol [PMID 19167446]; cyclosporin A [PMID 19770486, 20106945, 25562108]; cytarabine [PMID 21198554]; dibenzo[a,l]pyrene [PMID 15735009]; dorsomorphin [PMID 27188386]; doxorubicin [PMID 29803840]; entinostat [PMID 26272509, 27188386]; hydroquinone [PMID 31256213]; lipopolysaccharide [PMID 25613284, 26667767, 35811015]; methyl methanesulfonate [PMID 23649840]; methylmercury chloride [PMID 23179753, 28001369]; nickel atom [PMID 24768652, 25583101]; nickel sulfate [PMID 22714537]; ochratoxin A [PMID 30559759]; ozone [PMID 32699268]; paracetamol [PMID 21420995, 26690555, 29067470, 33387578]; quercetin [PMID 21632981, 35688186]; silicon dioxide [PMID 25895662]; sodium arsenite [PMID 34032870]; testosterone enanthate [PMID 17440010]; valproic acid [PMID 15901671, 24383497, 25979313, 27188386, 28001369]; volatile organic compound [PMID 32699268]; vorinostat [PMID 27188386].
MTUS1 is in a complex with RORA.